Pathway: betaine biosynthesis via choline pathway
Organism: Burkholderia mallei (strain NCTC 10247)

Class: Amine and polyamine biosynthesis

Regulator: HTH-type transcriptional regulator BetI, gene betI (BMA10247_A1426), UniProt A3MEC5
  Function: Repressor involved in the biosynthesis of the osmoprotectant glycine betaine. It represses transcription of the choline transporter BetT and the genes of BetAB involved in the synthesis of glycine betaine (By similarity).

Sub-pathway: betaine from betaine aldehyde
Step 1 of 1: Betaine aldehyde dehydrogenase, gene betB (BMA10247_A1427), UniProt A3MEC6, EC 1.2.1.8
  betaine aldehyde + NAD(+) + H2O => glycine betaine + NADH + 2 H(+) [RHEA:15305]
  Cofactors: K(+)
  Function: Involved in the biosynthesis of the osmoprotectant glycine betaine. Catalyzes the irreversible oxidation of betaine aldehyde to the corresponding acid.
  Evidence for the pathway: by sequence model
